MNXR169939: dimethylglycine dehydrogenase

Reaction: (6R)-5,10-methylenetetrahydrofolyl-(gamma-L-Glu)(n) + reduced [electron-transfer flavoprotein] + sarcosine = (6S)-5,6,7,8-tetrahydrofolyl-(gamma-L-Glu)(n) + oxidized [electron-transfer flavoprotein] + N,N-dimethylglycine
Not balanced or not checked.
EC numbers: 1.5.8.4 (dimethylglycine dehydrogenase)

The same reaction in each source database:
- Rhea 52856: (6S)-5,6,7,8-tetrahydrofolyl-(gamma-L-Glu)(n) + N,N-dimethylglycine + oxidized [electron-transfer flavoprotein] + H(+) = (6R)-5,10-methylenetetrahydrofolyl-(gamma-L-Glu)(n) + sarcosine + reduced [electron-transfer flavoprotein]
